Drug: Chloralodol (INN)
KEGG drug D07325
Also called: Chlorhexadol

[Properties]
- Formula: C8H15Cl3O3
- Exact mass: 264.0087
- Mol weight: 265.56

[Efficacy]
- Sedative-hypnotic

[Interactions]
- DDI search

[Classification]
- Anatomical Therapeutic Chemical (ATC) classification > N NERVOUS SYSTEM > N05 PSYCHOLEPTICS > N05C HYPNOTICS AND SEDATIVES > N05CC Aldehydes and derivatives > N05CC02 Chloralodol

[Comment]
- Aldehyde derivative, Chloral derivative
- ATC code: N05CC02

[Cross-references]
- CAS: 3563-58-4
- PubChem: 51091662
- LigandBox: D07325
- NIKKAJI: J8.144B
